Left side:
- (13E)-labda-7,13-dien-15-yl diphosphate [(5S,9S,10S,13E)-labda-7,13-dien-15-yl diphosphate(3−)]: CHEBI:63682; formula C20H33O7P2, charge -3; SMILES CC1=CC[C@H]2C(C)(C)CCC[C@]2(C)[C@H]1CC/C(C)=C/COP(=O)([O-])OP(=O)([O-])[O-]
- H2O [water]: CHEBI:15377; formula H2O, charge 0; SMILES O
Right side:
- (13E)-labda-7,13-dien-15-ol: CHEBI:63683; formula C20H34O, charge 0; SMILES CC1=CC[C@H]2C(C)(C)CCC[C@]2(C)[C@H]1CC/C(C)=C/CO
- diphosphate [diphosphate(3−)]: CHEBI:33019; formula HO7P2, charge -3; SMILES O=P([O-])([O-])OP(=O)([O-])O
Reaction SMILES (left to right): [H][C@@]12CC=C(C)[C@H](CC/C(C)=C/COP(=O)([O-])OP(=O)([O-])[O-])[C@@]1(C)CCCC2(C)C.[H]O[H]>>[H][C@]1(CC/C(C)=C/CO)C(C)=CC[C@@]2([H])C(C)(C)CCC[C@]12C.O=P([O-])([O-])OP(=O)([O-])O
Status: approved, chemically balanced.

Literature: PMID:21751328

These participants make up RHEA:32079: (13E)-labda-7,13-dien-15-yl diphosphate + H2O = (13E)-labda-7,13-dien-15-ol + diphosphate
Cross-references: MetaCyc RXN-14243
Comment: RHEA:32079 part of RHEA:32075
